Completion of the lipid II synthesis
Synthesis of Substrates and Biochemical Probes for Study of the Peptidoglycan Biosynthetic Pathway. Radha S. Narayan, et al. European J Org Chem. ;2007(9):1399-1414. PMC2597805, Scheme 12
